Protein lipoylation via endogenous pathway in Escherichia coli O1:K1 / APEC

Class: Protein modification

Sub-pathway: protein N(6)-(lipoyl)lysine from octanoyl-[acyl-carrier-protein]
Step 1 of 2: Octanoyltransferase, gene lipB (Ecok1_05510), UniProt A1A8Q5, EC 2.3.1.181
  octanoyl-[ACP] + L-lysyl-[protein] = N(6)-octanoyl-L-lysyl-[protein] + holo-[ACP] + H(+) [RHEA:17665]
  Location: Cytoplasm
  Evidence for the pathway: by sequence model
Step 2 of 2: Lipoyl synthase, gene lipA (Ecok1_05490), UniProt A1A8Q3, EC 2.8.1.8
  [[Fe-S] cluster scaffold protein carrying a second [4Fe-4S](2+) cluster] + N(6)-octanoyl-L-lysyl-[protein] + 2 oxidized [2Fe-2S]-[ferredoxin] + 2 S-adenosyl-L-methionine + 4 H(+) = [[Fe-S] cluster scaffold protein] + N(6)-[(R)-dihydrolipoyl]-L-lysyl-[protein] + 4 Fe(3+) + 2 hydrogen sulfide + 2 5'-deoxyadenosine + 2 L-methionine + 2 reduced [2Fe-2S]-[ferredoxin] [RHEA:16585]
  Cofactors: [4Fe-4S] cluster
  Location: Cytoplasm
  Evidence for the pathway: by sequence model
